Relations of Homo sapiens SNORD115-26 in Comparative Toxicogenomics Database, through Pathway Commons

SNORD115-26 is affected by cadmium atom [PMID 24376830]; valproic acid [PMID 29154799].